Fatty acid elongation in the cytosol (FAS I system)

Organism: Cryptosporidium muris RN66
Source: Library of Apicomplexan Metabolic Pathways (LAMP)

The de novo biosynthesis of fatty acids takes place through the cytosolic FAS I system in mammals and fungi. In FAS I system, a single multifunctional enzyme carries out the functions of beta-ketoacyl-ACP synthase, 3-oxoacyl-ACP reductase, 3-hydroxyacyl-ACP dehydratase, Enoyl-ACP reductase and ACP-acyl transferase. This systems is also present in apicomplexans such as Toxoplasma gondii and Cryptosporidium species and it is evident from the possessions of genes for larger multifunctional fatty acid synthase I and polyketide synthases in the gene models. The phylogenetic analysis has showed that Cryptosporidium parvum fatty acid synthase is evolutionarily related to the C. parvum polyketide synthase and also phylogenetically closer to bacterial polyketide synthases than to eukaryotic fatty acid synthases [1]. This suggests that FAS I can be a possible drug target. In contrast to seven enzymatic domains of mamalian enzyme, C. parvum enzyme contains 21 domains arranged in starter unit containing fatty acid ligase and an acyl-carrier protein, three elongation modules each containing five enzymatic domains performing above mentioned functions and an acyl carrier protein domain and the termination domain [2]. The cloning, expression and substrate inhibition studies of recombinant loading unit of C. parvum FASI by Zhu et al has showed that the potential substrates are fatty acids of C12-C24 chain length with higher preference for C16 suggesting the role for apicomplexan FAS I in elongation rather than de novo biosynthesis [3]. On the basis of the presence of three functional elongation modules and the preference for C16 as substrate, it has been suggested that this enzyme catalyses three cycles of elongation adding 6 carbon chain length and produces C22 fatty acids [4]. Although it is not feasible to identify the products of even larger polyketide synthase of C. parvum, it has been identified that these also prefer long-chain fatty acids with increased affinity for C16 palmitoic acid [5].

Sources and fates of metabolites:
- substrate Fatty acid (upto C16), from Host
- product Fatty acid (upto C22), used in Fatty acid elongation in the ER, Phosphatidylethanolamine and phosphatidylserine metabolism
- substrate Acetyl-CoA, from Tricarboxylic acid (TCA) cycle, Pyruvate metabolism
- substrate ACP, from CoA biosynthesis

Enzymes:
- Fatty acid synthase I (mammlaian/fungal type); EC Number: 2.3.1.85; Gene id: CMU_001350
- Fatty acid synthase I (mammlaian/fungal type); EC Number: 2.3.1.85; Gene id: CMU_018010
- Cytosolic acetyl-CoA carboxylase (ACCase2); EC Number: 6.3.4.14; 6.4.1.2; Gene id: CMU_005960
- Acyl carrier protein; EC Number: none; Gene id: CMU_013770
